A drug

Properties:
Formula: C14H16N2O2
Exact mass: 244.1212
Mol weight: 244.29

Efficacy:
Sedative-hypnotic

Targets:
GABRA1

Pathways of the targets:
Neuroactive ligand-receptor interaction (hsa04080)

Interactions:
DDI search

Class:
Neuropsychiatric agent
DG02030  Anesthetics
DG02027  General anesthetics

The drug described above: Etomidate (USP/INN)
KEGG drug D00548
Also called: Amidate (TN)

Products:
ETOMIDATE (Armas Pharmaceuticals) ,

Classification:
Anatomical Therapeutic Chemical (ATC) classification > N NERVOUS SYSTEM > N01 ANESTHETICS > N01A ANESTHETICS, GENERAL > N01AX Other general anesthetics > N01AX07 Etomidate
Drug groups > Neuropsychiatric agent > DG02030  Anesthetics > DG02027  General anesthetics
Target-based classification of drugs > Ion channels > Ligand-gated ion channels > GABA (ionotropic) > GABRA1

Comment:
Same as: C07522
ATC code: N01AX07
Product: D00548<US>

Cross-references:
CAS: 33125-97-2
PubChem: 7847614
ChEBI: 4910
PDB-CCD: V8D[PDBj]
LigandBox: D00548
J-GLOBAL: J17.549H J335.015K
